Working model showing the roles of MAPK3-ICE1-POD P7 pathway in ‘Dajiao’ cold stress response
MaMAPK3-MaICE1-MaPOD P7 pathway, a positive regulator of cold tolerance in banana. Jie Gao, et al. BMC Plant Biol. 2021;21:97. PMC7890976, Fig. 8

A working model showing the roles of MAPK3-ICE1-POD P7 pathway in ‘Dajiao’ cold stress response
